MNXR135251: phytochromobilin:ferredoxin oxidoreductase, chloroplast / phytochromobilin synthase (HY2)

Reaction: a reduced ferredoxin [iron-sulfur] cluster (MNXM169) + biliverdin IXalpha (MNXM416) = an oxidized ferredoxin [iron-sulfur] cluster (MNXM178) + (3Z)-phytochromobilin (MNXM733867)
Not balanced or not checked.
Compounds:
- a reduced ferredoxin [iron-sulfur] cluster (MNXM169; metacycM:Reduced-ferredoxins), Fe2S2*8, charge 1, SMILES [*][*][Fe+2]1([*][*])[S-2][Fe+3]([*][*])([*][*])[S-2]1
- biliverdin IXalpha (MNXM416; chebi:57991), C33H32N4O6, charge -2, SMILES C=CC1=C(C)/C(=C/C2=N/C(=C\C3=C(CCC(=O)[O-])C(C)=C(/C=C4\NC(=O)C(C)=C4C=C)N3)C(CCC(=O)[O-])=C2C)NC1=O
- an oxidized ferredoxin [iron-sulfur] cluster (MNXM178; metacycM:Oxidized-ferredoxins), Fe2S2*8, charge 2, SMILES [*][*][Fe+3]1([*][*])[S-2][Fe+3]([*][*])([*][*])[S-2]1
- (3Z)-phytochromobilin (MNXM733867; chebi:57439), C33H34N4O6, charge -2, SMILES C=CC1=C(C)/C(=C/C2=N/C(=C\C3=C(CCC(=O)[O-])C(C)=C(/C=C4\NC(=O)[C@H](C)\C4=C\C)N3)C(CCC(=O)[O-])=C2C)NC1=O
EC numbers: 1.3.7.4 (phytochromobilin:ferredoxin oxidoreductase)

The same reaction in each source database:
- ModelSEED rxn06451 (phytochromobilin:ferredoxin oxidoreductase, chloroplast / phytochromobilin synthase (HY2); (3Z)-phytochromobilin:ferredoxin oxidoreductase; R_R03678_c; phytochromobilin:ferredoxin oxidoreductase, phytochromobilin synthase (HY2)): (3Z)-Phytochromobilin + Oxidizedferredoxin = 2 H+ + Biliverdin + Reducedferredoxin
